Organism: Homo sapiens
Source: DisGeNet, disease

Members (5):
1. ABAT, ATXN7, CHRNB2, PMP22, TTPA

Category: Reflex, Anal, Decreased